EC 6.3.2.7, UDP-N-acetylmuramoyl-L-alanyl-D-glutamate---L-lysine ligase (SABIO-RK enzyme)
Other names: UDP-N-acetylmuramoyl-L-alanyl-D-glutamate:L-lysine gamma-ligase (ADP-forming); MurE synthetase; UDP-N-acetylmuramoyl-L-alanyl-D-glutamyl-L-lysine synthetase; uridine diphospho-N-acetylmuramoylalanyl-D-glutamyllysine synthetase; UPD-MurNAc-L-Ala-D-Glu:L-Lys ligase
Class: Ligases > Forming carbon-nitrogen bonds > Acid--amino-acid ligases (peptide synthases)

Reactions measured:
- ATP + L-Lysine + UDP-N-acetylmuramoyl-L-alanyl-D-glutamate <-> ADP + Phosphate + UDP-N-acetylmuramoyl-L-alanyl-D-glutamyl-L-lysine
- ATP + L-Lysine + UDP-N-acetylmuramoyl-L-alanyl-D-glutamate <-> ADP + Phosphate + UDP-N-acetylmuramoyl-L-alanyl-gamma-D-glutamyl-L-lysine